Starch Oligomer: biotransformation pathway (enviPath, EAWAG-BBD)

Starch is a polymer of glucose in which the monomers are connected via an alpha-1,4 glucosidic bond. Plants make starch to store glucose, as it can be broken down again to glucose when carbon and energy are needed. For this purpose, animals and fungi make glycogen, an alpha-glucan polymer more highly cross-linked than starch. The starch oligomer maltotriose, which is a glucose trimer connected via alpha-1,4-linkages, serves as a model for starch (or glycogen) degradation. The two most common ways of cleaving alpha-1,4-glucosidic bonds involve glycoside hydrolases or Type-1 polysaccharide lyases (for example, pectate lyase). The third known way to cleave alpha-1,4-glucosidic bonds is found in the Anhydrofructose pathway ([http://www.ncbi.nlm.nih.gov/pubmed/18785261|Yu et al., 2008]), in which the glucosidic bonds in starch (or glycogen) oligomers are cleaved by alpha-1,4-glucan lyase, a Type-2 polysaccharide lyase. From the nonreducing polymer end, alpha-1,4-glucan lyase releases 1,5-anhydro-D-fructose, a central intermediate from which microorganisms can make a variety of end products ([http://www.ncbi.nlm.nih.gov/pubmed/10446355|Yu et al., 1999]). In bacteria, the 1,5-anhydro-D-fructose intermediate is converted to 1,4-anhydro-D-glucitol ([http://www.ncbi.nlm.nih.gov/pubmed/9880813|Shiga et al., 1999]), or 1,4-anhydro-D-mannitol ([http://www.ncbi.nlm.nih.gov/pubmed/16461673|Kuhn et al., 2006]). The 1,4-anhydro-D-glucitol undergoes phosphorylation to 1,4-anhydro-glucitol-6-phosphate and then dehydrogenation to 1,4-anhydro-fructose-6-phosphate. The 1,4-anhydro-D-mannitol is monooxygenated to make D-mannose, which can enter intermediary metabolism.

Transformation steps:
1. 1,5-Anhydro-D-fructose (C([C@@H]1[C@H]([C@@H](C(=O)CO1)O)O)O) => 1,5-Anhydro-D-mannitol (C([C@@H]1[C@H]([C@@H]([C@@H](CO1)O)O)O)O)
2. 1,5-Anhydro-D-fructose (C([C@@H]1[C@H]([C@@H](C(=O)CO1)O)O)O) => 1,5-Anhydro-D-glucitol (C([C@@H]1[C@H]([C@@H]([C@H](CO1)O)O)O)O)
3. Maltotriose (C([C@@H]1[C@H]([C@@H]([C@H]([C@H](O1)O[C@@H]2[C@@H](CO)O[C@@H]([C@@H]([C@H]2O)O)O[C@@H]3[C@@H](CO)O[C@@H]([C@@H]([C@H]3O)O)O)O)O)O)O) => Maltose (C([C@@H]1[C@H]([C@@H]([C@H]([C@H](O1)O[C@@H]2[C@@H](CO)O[C@@H]([C@@H]([C@H]2O)O)O)O)O)O)O)
4. 1,5-Anhydro-D-mannitol (C([C@@H]1[C@H]([C@@H]([C@@H](CO1)O)O)O)O) => D-Mannose (C([C@@H]1[C@H]([C@@H]([C@@H](C(O)O1)O)O)O)O)
5. 1,5-Anhydro-D-glucitol (C([C@@H]1[C@H]([C@@H]([C@H](CO1)O)O)O)O) => 1,5-Anhydro-D-glucitol-6-phosphate (C1[C@@H]([C@H]([C@@H]([C@@H](COP(=O)([O-])[O-])O1)O)O)O)
6. Maltose (C([C@@H]1[C@H]([C@@H]([C@H]([C@H](O1)O[C@@H]2[C@@H](CO)O[C@@H]([C@@H]([C@H]2O)O)O)O)O)O)O) => D-Glucose (C([C@@H]1[C@H]([C@@H]([C@H]([C@@H](O)O1)O)O)O)O)
7. 1,5-Anhydro-D-glucitol-6-phosphate (C1[C@@H]([C@H]([C@@H]([C@@H](COP(=O)([O-])[O-])O1)O)O)O) => 1,5-Anhydro-D-fructose-6-phosphate (C1C(=O)[C@H]([C@@H]([C@@H](COP(=O)([O-])[O-])O1)O)O)